Spermine degradation in Escherichia coli O157:H7

Class: Amine and polyamine degradation

Member: Spermidine N(1)-acetyltransferase, gene speG (Z2571), UniProt P0A952, EC 2.3.1.57
  an alkane-alpha,omega-diamine + acetyl-CoA = an N-acetylalkane-alpha,omega-diamine + CoA + H(+) [RHEA:11116]
  spermidine + acetyl-CoA = N(1)-acetylspermidine + CoA + H(+) [RHEA:28150]
  spermidine + acetyl-CoA = N(8)-acetylspermidine + CoA + H(+) [RHEA:28270]
  spermine + acetyl-CoA = N(1)-acetylspermine + CoA + H(+) [RHEA:33099]
  Location: Cytoplasm
  Function: Involved in the protection against polyamine toxicity by regulating their concentration. Catalyzes the transfer of an acetyl group from acetyl coenzyme A (AcCoA) to the primary amino groups of spermidine to yield N(1)- and N(8)-acetylspermidine. It can also use spermine.
  Evidence for the pathway: by similarity
